# MXD3
Type: protein
Organism: Homo sapiens
Identifier: Q9BW11
Protein name: Max dimerization protein 3

Curated causal relations that act on it:
- MAX (Protein max) up-regulates the activity of MXD3 by binding.
  Evidence (PMID 7954804; Homo sapiens; 2): the role MAX plays in transcription is thought to be primarily as a cofactor for DNA binding. In this capacity, however, it appears to be essential for most, if not all, the known biological activities of MYC. MAX also functions as a cofactor for DNA binding for a group of bHLHZip proteins related to MYC, including MNT, MXD1-4 (formerly Mad1, Mxi1, Mad3 and Mad4), and MGA. Like MYC, these proteins do not homodimerize and appear to be incapable of binding DNA on their own, but when bound to MAX, they recognize E-box sequences.
- SMC3 (Structural maintenance of chromosomes protein 3) down-regulates the activity of MXD3 by binding.
  Evidence (PMID 9528857; Chlorocebus aethiops, CV-1 cell; 2): We identified a novel ZIP-containing protein, Mmip1 (Mad member interacting protein 1) that strongly dimerizes with all four Mad members, but not with c-myc. Mmip1 can inhibit DNA binding by Max-Mad heterodimers and, in vivo, can reverse the suppressive e ects of Mad proteins on c-myc functions.